Riboflavin biosynthesis in Aeromonas hydrophila subsp. hydrophila (strain ATCC 7966 / DSM 30187 / BCRC 13018 / CCUG 14551 / JCM 1027 / KCTC 2358 / NCIMB 9240 / NCTC 8049)

Class: Cofactor biosynthesis

Sub-pathway: 2-hydroxy-3-oxobutyl phosphate from D-ribulose 5-phosphate
Step 1 of 1: 3,4-dihydroxy-2-butanone 4-phosphate synthase, gene ribB (AHA_1311), UniProt A0KHV1, EC 4.1.99.12
  D-ribulose 5-phosphate = (2S)-2-hydroxy-3-oxobutyl phosphate + formate + H(+) [RHEA:18457]
  Cofactors: Mg(2+), Mn(2+)
  Evidence for the pathway: by sequence model

Sub-pathway: 5-amino-6-(D-ribitylamino)uracil from GTP
Step 1 of 4: GTP cyclohydrolase-2, gene ribA (AHA_1807), UniProt A0KJ91, EC 3.5.4.25
  GTP + 4 H2O = 2,5-diamino-6-hydroxy-4-(5-phosphoribosylamino)-pyrimidine + formate + 2 phosphate + 3 H(+) [RHEA:23704]
  Cofactors: Zn(2+)
  Evidence for the pathway: by sequence model
